EC 2.4.1.11: glycogen(starch) synthase (BRENDA) (part 2 of 5)

Substrates and products:
- enzyme is able to use both ADP-glucose and UDP-glucose but displays a sixfold higher Vmax with UDP-glucose; Cyanophora paradoxa [Plancke 2008]
- the enzyme is not able to transfer glucose from UDP-glucose to glucose itself; Trichomonas vaginalis, Trichomonas vaginalis ATCC PRA-98 [Wilson 2017]
- [beta-32P]-UDP-glucose + glycogen -> [beta-32P]-glycogen + UDP; Homo sapiens, Saccharomyces cerevisiae [Contreras 2016]
- [U-14C]-UDP-glucose + glycogen -> [14C]-glycogen + UDP; Homo sapiens, Saccharomyces cerevisiae [Contreras 2016]
- ADP-alpha-D-glucose + [(1->4)-alpha-D-glucosyl]n -> ADP + [(1->4)-alpha-D-glucosyl]n+1; Cyanophora paradoxa [Nielsen 2018]
- ADP-glucose + (1,4-alpha-D-glucosyl)n -> ADP + (1,4-alpha-D-glucosyl)n+1; Pyrococcus furiosus [Zea 2005]
- ADP-glucose + (1,4-alpha-D-glucosyl)n -> ADP + (1,4-alpha-D-glucosyl)n+1 (Cyanophora paradoxa synthesizes amylose with a granule-bound starch synthase displaying a preference for UDP-glucose); Cyanophora paradoxa [Plancke 2008]
- ADP-glucose + (1,4-alpha-D-glucosyl)n -> ADP + (1,4-alpha-D-glucosyl)n+1 (the enzyme can use ADP-glucose or UDP-glucose as donor substrate); Pyrococcus abyssi [Horcajada 2006]
- ADP-glucose + glycogen -> ? + ADP; Pyrococcus furiosus [Zea 2003]
- ADP-glucose + glycogen -> ADP + ?; Cyanophora paradoxa [Plancke 2008]
- ADP-glucose + glycogen -> ADP + ? (product: with granule-bound starch synthase, ADP-glucose is used at less than 2% of the activity with UDP-glucose); Crypthecodinium cohnii [Deschamps 2008]
- dTDP-glucose + (1,4-alpha-D-glucosyl)n -> dTDP + (1,4-alpha-D-glucosyl)n+1; Pyrococcus furiosus [Zea 2005]
- GDP-glucose + (1,4-alpha-D-glucosyl)n -> GDP + (1,4-alpha-D-glucosyl)n+1; Pyrococcus furiosus [Zea 2005]
- UDP-glucose + (1,4-alpha-D-glucosyl)n -> UDP + (1,4-alpha-D-glucosyl)n+1; Pyrococcus furiosus, Rattus norvegicus [Zea 2005, Wu 2007]
- UDP-glucose + (1,4-alpha-D-glucosyl)n -> UDP + (1,4-alpha-D-glucosyl)n+1 (conjugated bile acids regulate hepatocyte glycogen synthase activity in vitro and in vivo via Galphai signaling); Rattus norvegicus [Fang 2007]
- UDP-glucose + (1,4-alpha-D-glucosyl)n -> UDP + (1,4-alpha-D-glucosyl)n+1 (the enzyme can use ADP-glucose or UDP-glucose as donor substrate); Pyrococcus abyssi [Horcajada 2006]
- UDP-glucose + [(1->4)-alpha-D-glucosyl]n -> UDP + [(1->4)-alpha-D-glucosyl]n+1 (glycogen synthase reacts with its glucosyl donor substrate, uridine 5'-diphosphoglucose to produce the scission of the covalent bond between the terminal phosphate oxygen of UDP and the sugar ring. UDP presence in the active site of the enzyme of a glucose-like derivative that lacks the exocyclic oxygen attached to the anomeric carbon); Pyrococcus abyssi [Diaz 2012]
- UDP-glucose + amylopectin -> UDP + ?; Crypthecodinium cohnii [Deschamps 2008]
- UDP-glucose + amylopectin -> UDP + amylose + ? (enzyme polymerizes glucose residues to the outer chains of amylopectin. These chains subsequently are cleaved off amylopectin to generate mature amylose); Cyanophora paradoxa [Plancke 2008]
- UDP-glucose + glucose -> ? + UDP; Oryctolagus cuniculus [Pitcher 1988]
- UDP-glucose + glycogen -> glycogen + UDP; Phymatotrichopsis omnivora, Dictyostelium discoideum, Pelophylax ridibundus, Rattus norvegicus, Pyrococcus furiosus, Oryctolagus cuniculus, Calyptocephallela gayi, Homo sapiens, Eriocheir sinensis [Sangan 1991, Saunders 1977, Baez 2003, Haverstick 1980, Han 2004, Zea 2003, Sacchetto 2007, Coderre 2007, Kadotani 2007, Wilson 2007, Varma 2008a, Li 2017]
- UDP-glucose + glycogen -> glycogen + UDP (greater affinity to low molecular mass glycoproteins); Homo sapiens [Jiao 1999]
- UDP-glucose + glycogen -> glycogen + UDP (transfers glucose to glycogen as well as to its phosphorylase limit dextrin, but not to its beta-amylase dextrin, glucose, maltose and maltotriose are not acceptors); Neurospora crassa [Takahara 1978]
- UDP-glucose + glycogen -> UDP + ?; Cyanophora paradoxa [Plancke 2008]
- UDP-glucose + glycogen -> UDP + ? (UDP-glucose is preferred substrate for granule-bound starch synthase and low and high mobility isoforms of starch synthase); Crypthecodinium cohnii [Deschamps 2008]
- UDP-glucose + maltoheptaose -> UDP + ?; Trichomonas vaginalis, Trichomonas vaginalis ATCC PRA-98 [Wilson 2017]
- UDP-glucose + maltohexaose -> ? + UDP; Rattus norvegicus [Leloir 1962]
- UDP-glucose + maltopentaose -> ? + UDP; Rattus norvegicus [Leloir 1962]
- UDP-glucose + maltose -> UDP + ?; Trichomonas vaginalis, Trichomonas vaginalis ATCC PRA-98 [Wilson 2017]
- UDP-glucose + maltotetraose -> ? + UDP; Rattus norvegicus [Leloir 1962]
- UDP-glucose + maltotetraose -> UDP + ?; Trichomonas vaginalis, Trichomonas vaginalis ATCC PRA-98 [Wilson 2017]
- UDP-glucose + maltotriose -> UDP + ?; Trichomonas vaginalis [Wilson 2017]
- UDP-glucose + maltotriose -> UDP + amylose; Cyanophora paradoxa [Plancke 2008]
- UDP-glucose + starch -> starch + UDP; Rattus norvegicus, Saccharomyces cerevisiae, Oryctolagus cuniculus [Leloir 1962]

Metals and ions:
- 5fold stimulation by divalent anions; Oryctolagus cuniculus [Schlender 1982]
- no divalent cation requirement, no activation by Fe3+; Neurospora crassa [Takahara 1978]
- regulation of enzyme activity; Mammalia [Pugazhenthi 1995]
- Ca2+; Oncorhynchus mykiss [Lin 1972]
- Ca2+ (activation in presence of glucose 6-phosphate); Homo sapiens [Huang 1976]
- Ca2+ (no influence on activity); Neurospora crassa [Takahara 1978]
- Ca2+ (stimulates interconversion of D to I from); Pelophylax ridibundus [Itarte 1978]
- CaSO4 (to a lesser extent, absence of glucose-6-phosphate); Homo sapiens [Huang 1976]
- Cl- activation; Dictyostelium discoideum [Saunders 1977]
- CoSO4 (absence of glucose-6-phosphate); Homo sapiens [Huang 1976]
- F- activation; Dictyostelium discoideum [Saunders 1977]
- FeSO4 (to a lesser extent, absence of glucose-6-phosphate); Homo sapiens [Huang 1976]
- K+ activation; Dictyostelium discoideum [Saunders 1977]
- KCl (activation in presence of glucose 6-phosphate); Homo sapiens [Huang 1976]
- Li+; Mammalia [Pugazhenthi 1995]
- Li+ (wild-type but not mutant enzyme); Saccharomyces cerevisiae [Peng 1990]
- Li+ activation; Dictyostelium discoideum [Saunders 1977]
- Mg2+ (activation); Bos taurus [Nakai 1975]
- Mg2+ (activation in presence of glucose 6-phosphate); Homo sapiens [Huang 1976]
- Mg2+ (no influence on activity); Phymatotrichopsis omnivora, Neurospora crassa [Sangan 1991, Takahara 1978]
- Mg2+ (required); Pyrococcus abyssi [Diaz 2012]
- Mg2+ (stimulates D form but not I form); Pelophylax ridibundus [Itarte 1978]
- MgCl2 (10 mM, NaF inhibits activation); Oncorhynchus mykiss [Lin 1972]
- MgSO4 (to a lesser extent, absence of glucose-6-phosphate); Homo sapiens [Huang 1976]
- Mn2+ (activation in presence of glucose 6-phosphate); Homo sapiens [Huang 1976]
- Mn2+ (no influence on activity); Neurospora crassa [Takahara 1978]
- Mn2+ (stimulates interconversion of D to I form); Pelophylax ridibundus [Itarte 1978]
- MnSO4 (MnSO4-dependent glucose transfer is catalyzed by a non-glucose 6-phosphate dependent form of the enzyme); Homo sapiens [Jiao 1999]
- MnSO4 (absence of glucose-6-phosphate); Homo sapiens [Huang 1976]
- Na+ activation; Dictyostelium discoideum [Saunders 1977]
- Na2SO4 (low concentrations); Homo sapiens [Solling 1979]
- NaCl (activation in presence of glucose 6-phosphate); Homo sapiens [Huang 1976]
- NH4Cl (activation in presence of glucose 6-phosphate); Homo sapiens [Huang 1976]
- NiSO4 (absence of glucose-6-phosphate); Homo sapiens [Huang 1976]

Activators (+):
- 2,3-diphosphoglyceric acid (low concentrations); Hymenolepis diminuta [Mied 1979]
- 2-deoxyglucose 6-phosphate (stimulates interconversion of D to I form); Pelophylax ridibundus [Itarte 1978]
- aspartate (increased uptake leads to activation); Mammalia [Pugazhenthi 1995]
- Bile acids (enhance the activity of the insulin receptor and glycogen synthase in primary hepatocytes); Rattus norvegicus [Han 2004]
- bisperoxyvanadium 1,10-phenanthroline (phosphatidylinositol 3-kinase inhibitor wortmannin and rapamycin inhibits activation); Rattus norvegicus [Lavoie 1999]
- D-glucose; Mammalia, Rattus norvegicus [Pugazhenthi 1995]
- D-glucose (low concentrations during cultivation); Rattus norvegicus [Crook 1995]
- D-glucose (phosphatidylinositol 3-kinase inhibitor wortmannin inhibits activation); Rattus norvegicus [Lavoie 1999]
- dihydroxyacetone (increase of activity); Mammalia [Pugazhenthi 1995]
- fructose (increase of activity); Mammalia [Pugazhenthi 1995]
- fructose 1,6-diphosphate (low concentrations); Hymenolepis diminuta [Mied 1979]
- galactose (increase of activity); Mammalia [Pugazhenthi 1995]
- galactose 6-phosphate; Homo sapiens [Moses 1972]
- galactose 6-phosphate (57% of the glucose-6-phosphate activation); Homo sapiens [Huang 1976]
- galactose 6-phosphate (stimulates interconversion of D to I form); Pelophylax ridibundus [Itarte 1978]
- glucosamine (low concentrations during cultivation); Rattus norvegicus [Crook 1995]
- glucosamine 6-phosphate (50% of the glucose-6-phosphate activation); Homo sapiens [Huang 1976]
- glucosamine 6-phosphate (stimulates interconversion of D to I form); Pelophylax ridibundus [Itarte 1978]
- glucose 6-phosphate; Homo sapiens, Bos taurus, Oncorhynchus mykiss, Oryctolagus cuniculus, Rattus norvegicus [Plesner 1976, Nakai 1975, Lin 1972, Parker 2003, Haverstick 1980]
- glucose 6-phosphate (1.5fold); Oryctolagus cuniculus [Schlender 1982]
- glucose 6-phosphate (2fold activation in vivo and 10fold activation in vitro); Pelophylax ridibundus [Baez 2003]
- glucose 6-phosphate (dependent on); Neurospora crassa, Homo sapiens [Takahara 1978, Moses 1972]
- glucose 6-phosphate (enzyme from cells cultivated in low glucose concentrations is more sensitive to glucose 6-phosphate); Mus musculus [Parker 2003]
- glucose 6-phosphate (stimulates at UDP-glucose concentration of 0.4 mM); Pelophylax ridibundus [Itarte 1978]
- glucose 6-phosphate (synthase D, i.e. phosphorylated form, is glucose 6-phosphate dependent, synthase I, i.e. dephosphorylated form, is glucose 6-phosphate independent, interconversion of D and I forms and vice versa); Homo sapiens, Rattus norvegicus, Saccharomyces cerevisiae, Ascaris suum, Bos taurus, Oryctolagus cuniculus, Biomphalaria glabrata, Pelophylax ridibundus [Westphal 1992, Peng 1990, Hannigan 1985, Dickey-Dunkirk 1985, Camici 1984, Mitchell 1981, Brown 1986, Schwartz 1982, Itarte 1978, Solling 1977, Killilea 1976, Huang 1976]
- glucose 6-phosphate glucose-6-phosphate dependent form is inactive in vivo; Dictyostelium discoideum [Saunders 1977]
- glucose-6-phosphate (D-glucose 6-phosphate binding structure, Arg580 forms an interaction with the 6-phosphate of D-glucose 6-phosphate, overview. The eukaryotic enzyme is activated by protein phosphatases and D-glucose 6-phosphate binding. The enzyme's response to D-glucose 6-phosphate is controlled by Arg583 and Arg587, while four additional arginine residues present within the same regulatory helix regulate the response to phosphorylation); Saccharomyces cerevisiae [Baskaran 2010]
- glutamate (increased uptake leads to activation); Mammalia [Pugazhenthi 1995]
- glycogen; Sus scrofa [Passonneau 1975]
- Insulin; Rattus norvegicus [Crook 1995, Pugazhenthi 1995]
- Insulin (high concentration of glucose inhibit stimulation); Mus musculus [Parker 2003]
- Insulin (increased activity after insulin infusion); Macaca mulatta [Ortmeyer 1997]
- Insulin (inhibits phosphorylation by kinases and synthase phospatase); Mammalia [Pugazhenthi 1995]
- Insulin (phosphatidylinositol 3-kinase inhibitor wortmannin inhibits activation); Rattus norvegicus [Lavoie 1999]
- Insulin (stimulation can be decreased with antisense oligonucleotides); Homo sapiens [Park 2000]
- Insulin stimulation of activity. In patients with type 1 diabetes glycogen synthase activity remains unchanged versus control, and insulin does not stimulate the enzyme activity. In patients with type 2 diabetes a significant decrease in glycogen synthase activity is accompanied by the decrease in the effect of peptides, giving the following order of their efficiency: insulin = IGF-1> relaxin. In myometrium of pregnant women with gestational treated and untreated diabetes, glycogen synthase activity decreases, the effect of insulin is weaker, whereas the effects of relaxin and IGF-1increase thus giving the following order of their efficiency: relaxin > IGF-1> insulin. Insulin therapy of type 1 diabetes incompletely restores sensitivity of the enzymes to the peptide actions; Homo sapiens [Kuznetsova 2009]
- insulin-like growth factor 1 stimulation of activity. In patients with type 2 diabetes a significant decrease in glycogen synthase activity is accompanied by the decrease in the effect of peptides, giving the following order of their efficiency: insulin = IGF-1> relaxin. In myometrium of pregnant women with gestational treated and untreated diabetes, glycogen synthase activity decreases, the effect of insulin is weaker, whereas the effects of relaxin and IGF-1increase thus giving the following order of their efficiency: relaxin > IGF-1 > insulin. Insulin therapy of type 1 diabetes incompletely restores sensitivity of the enzymes to the peptide actions; Homo sapiens [Kuznetsova 2009]
- mannose (increase of activity); Mammalia [Pugazhenthi 1995]
- phosphate (below 2 mM); Pelophylax ridibundus [Itarte 1978]
- phosphate (e.g. sugar phosphates, inorganic phosphate, nucleoside phosphates, activation of synthase I); Hymenolepis diminuta [Mied 1979]
- proline (increased uptake leads to activation); Mammalia [Pugazhenthi 1995]
- propionate (significant activation); Ovis aries [Pugazhenthi 1995]
- relaxin stimulation of activity. In patients with type 2 diabetes a significant decrease in glycogen synthase activity is accompanied by the decrease in the effect of peptides, giving the following order of their efficiency: insulin = IGF-1 > relaxin. In myometrium of pregnant women with gestational treated and untreated diabetes, glycogen synthase activity decreases, the effect of insulin is weaker, whereas the effects of relaxin and IGF-1 increase thus giving the following order of their efficiency: relaxin > IGF-1 > insulin. Insulin therapy of type 1 diabetes incompletely restores sensitivity of the enzymes to the peptide actions; Homo sapiens [Kuznetsova 2009]
- ribose 5-phosphate (stimulates interconversion of D to I form); Pelophylax ridibundus [Itarte 1978]
- SO42- (stimulatory effect increases as the enzyme becomes more phosphorylated); Bos taurus [Mitchell 1981]
- staurosporine; Mammalia [Pugazhenthi 1995]
- xylitol (increase of activity); Mammalia [Pugazhenthi 1995]

Inhibitors (-):
- not inhibitory: EDTA, iodoacetic acid, thioglycolate, trypsin and chymotrypsin decrease activity to 60% within 60 min; Neurospora crassa [Takahara 1978]
- the eukaryotic enzyme is inhibited by protein kinase mediated phosphorylation, four arginine residues of a regulatory helix regulate the response to phosphorylation. When Thr668 is phosphorylated, Arg580 and Arg581 play a role in stabilizing the inhibited conformation by directly interacting with the phosphate group at or near the N-terminus of the regulatory helix, possibly near one of the sulfate binding sites in our basal state structure; Saccharomyces cerevisiae [Baskaran 2010]
- (NH4)2SO4 (20% inactivation at 20 mM); Homo sapiens [Huang 1976]
- 1,5-gluconolactone; Rattus norvegicus [McVerry 1974]
- 2,3-diphosphoglyceric acid (high concentrations); Hymenolepis diminuta [Mied 1979]
- 2-mercaptoethanol (high concentrations); Homo sapiens [Solling 1977]
- acarbose; Cyanophora paradoxa [Nielsen 2018]
- adenine; Pyrococcus furiosus [Zea 2005]
- adenine nucleotides; Oryctolagus cuniculus [Schlender 1982]
- ADP; Biomphalaria glabrata, Rattus norvegicus, Pyrococcus furiosus [Schwartz 1982, Nuttall 1993, Zea 2005]
- ADP-glucose (competitive with UDPglucose); Pyrococcus furiosus [Zea 2003]
- AMP; Pyrococcus furiosus [Zea 2005]
- ATP; Biomphalaria glabrata, Homo sapiens, Pelophylax ridibundus, Bos taurus, Rattus norvegicus [Schwartz 1982, Solling 1979, Itarte 1978, Solling 1977, Nakai 1975, Haverstick 1980]
- ATP (50% inhibition at 5 mM); Homo sapiens [Moses 1972]
- ATP (almost complete inhibition at 5 mM); Rattus norvegicus [Nuttall 1993]
- ATP (not inhibitory); Oncorhynchus mykiss [Lin 1972]
- beta-Glycerophosphate; Oryctolagus cuniculus [Killilea 1976]
- CaCl2; Phymatotrichopsis omnivora, Mammalia [Sangan 1991, Pugazhenthi 1995]
- Caffeine (10-50 mM); Homo sapiens [Moses 1972]
- calyculin A; Mammalia [Pugazhenthi 1995]
- Cl-; Mammalia [Pugazhenthi 1995]
- Co2+; Neurospora crassa [Takahara 1978]
- Cu2+ (1 mM); Neurospora crassa [Takahara 1978]
- CuCl2; Phymatotrichopsis omnivora [Sangan 1991]
- D-glucose; Pyrococcus furiosus [Zea 2005]
- D-glucose-1-phosphate; Pyrococcus furiosus [Zea 2005]
- dithiobis-(2-nitrobenzoic acid) (77% inactivation at 1 mM); Saccharomyces cerevisiae [Huang 1974]
- dithiothreitol (high concentrations); Homo sapiens [Solling 1977]
- epinephrine (leads to phosphorylation of enzyme); Mammalia [Pugazhenthi 1995]
- ethanol (traces inactivate the enzyme); Homo sapiens [Solling 1977]
- fructose 1,6-diphosphate (high concentrations); Hymenolepis diminuta [Mied 1979]
- GDP; Biomphalaria glabrata [Schwartz 1982]
- glucagon (leads to phosphorylation of enzyme); Mammalia [Pugazhenthi 1995]
- glucosamine (high concentrations during cultivation); Rattus norvegicus [Crook 1995]
- glucose (50% inhibition at 50 mM); Rattus norvegicus [Leloir 1962]
- glucose (high concentrations during cultivation); Rattus norvegicus [Crook 1995]
- Hg2+ (1 mM); Neurospora crassa [Takahara 1978]
- HgCl2; Phymatotrichopsis omnivora [Sangan 1991]
- Insulin (pre-treatment of cells inhibits, 0.001 mM isoproterenol reverses inhibition); Mus musculus [Jensen 2000]
- iodoacetate (10% inactivation at 10 mM); Saccharomyces cerevisiae [Huang 1974]
- iodoacetate (not inhibitory); Neurospora crassa [Takahara 1978]
- iodobenzoate (22% inactivation at 1 mM); Saccharomyces cerevisiae [Huang 1974]
- KCN (58% inhibition at 0.1 M); Rattus norvegicus [Leloir 1962]
- LiBr; Oryctolagus cuniculus [Pitcher 1988]
- Mg2+ (above 2 mM); Pelophylax ridibundus [Itarte 1978]
- Mg2+ (toxic); Homo sapiens [Solling 1979]
- microcystin; Mammalia [Pugazhenthi 1995]
- MnCl2; Phymatotrichopsis omnivora [Sangan 1991]
- N-ethylmaleimide (83% inactivation at 3 mM); Saccharomyces cerevisiae [Huang 1974]
- Na2SO4 (high concentrations); Homo sapiens [Solling 1979]
- NaCl (48% activity at 0.3 M); Homo sapiens [Jiao 1999]
- NaCl (above 100 mM); Oryctolagus cuniculus [Schlender 1973]
- nucleoside phosphates overview; Dictyostelium discoideum [Saunders 1977]
- okadaic acid; Mammalia [Pugazhenthi 1995]
- Oxytocin (leads to phosphorylation of enzyme); Rattus norvegicus [Pugazhenthi 1995]
- p-chloromercuribenzoate (90% inactivation at 0.01 mM, dithiothreitol reverses); Saccharomyces cerevisiae [Huang 1974]
- phenylmercuric acetate; Neurospora crassa [Takahara 1978]
- phloridzin (50% inhibition at 3.3 mM); Rattus norvegicus [Leloir 1962]
- Phorbol esters; Mammalia [Pugazhenthi 1995]
- phosphate; Bos taurus, Oncorhynchus mykiss, Dictyostelium discoideum [Nakai 1975, Lin 1972, Williamson 1996]
- phosphate (0.8-2 mM); Rattus norvegicus [Nuttall 1993]
- phosphate (10-100 mM); Homo sapiens [Moses 1972]
- phosphate (Mg2+, Ca2+ or Mn2+ relieves inhibition); Homo sapiens [Huang 1976]
- phosphate (UDP-glucose reverses inhibition of newborn enzyme); Rattus norvegicus [Haverstick 1980]
- phosphate (high concentrations); Pelophylax ridibundus [Itarte 1978]
- phosphate (inhibition of synthase D); Mytilus edulis [Cook 1978]
- phosphate strong inhibitor; Dictyostelium discoideum [Saunders 1977]
- potassium borate (80% inhibition at 0.2 M); Rattus norvegicus [Leloir 1962]
- SDS; Neurospora crassa [Takahara 1978]
- SO42-; Homo sapiens, Oncorhynchus mykiss [Solling 1979, Lin 1972]
- SO42- (10-100 mM); Homo sapiens [Moses 1972]
- SO42- (Mg2+, Ca2+ or Mn2+ relieves inhibition); Homo sapiens [Huang 1976]
- SO42- strong inhibitor; Dictyostelium discoideum [Saunders 1977]
- theophylline (10-50 mM); Homo sapiens [Moses 1972]
- trehalose phosphate (59% inhibition at 10 mM); Rattus norvegicus [Leloir 1962]
- UDP; Oryctolagus cuniculus, Biomphalaria glabrata, Bos taurus, Rattus norvegicus, Pyrococcus furiosus [Leloir 1962, Schwartz 1982, Schlender 1982, Nakai 1975, McVerry 1974, Zea 2005]
- UDP (0.003-0.013 mM, competitive with UDP-glucose); Homo sapiens [Solling 1979]
- UDP (31% inhibition at 1 mM); Rattus norvegicus [Leloir 1962]
- UDP (50% inhibition at 0.03 mM); Rattus norvegicus [Brown 1986]
- UDP (50% inhibition at 0.05 mM); Oryctolagus cuniculus [Brown 1986]
- UDP (competitive to UDP-glucose, noncompetitive to glycogen); Homo sapiens [Plesner 1976]
- UDP-galactose; Pyrococcus furiosus [Zea 2005]
- UDP-glucose; Bos taurus [Thomas 1973]
- UDP-glucose (competitive with ADP-glucose); Pyrococcus furiosus [Zea 2003]
- UDP-pyridoxal; Oryctolagus cuniculus [Pitcher 1988]
- UDP-pyridoxal (36% activity at 0.1 mM); Homo sapiens [Jiao 1999]
- UMP; Pyrococcus furiosus [Zea 2005]
- UMP (competitive with UDP-glucose); Homo sapiens [Solling 1979]
- UMP (high concentrations, competitive); Hymenolepis diminuta [Mied 1979]
- uridine; Pyrococcus furiosus [Zea 2005]
- uridine 5'-phosphate (50% inhibition); Rattus norvegicus [Leloir 1962]
- UTP; Oryctolagus cuniculus [Schlender 1973]
- UTP (affects glucose-6-phosphate binding); Bos taurus [Nakai 1975]
- UTP (competitive with UDP-glucose); Homo sapiens [Solling 1979]
- Vasopressin (leads to phosphorylation of enzyme); Mammalia [Pugazhenthi 1995]
- Zn2+ (1 mM); Neurospora crassa [Takahara 1978]

References:
[Pitcher 1988] Pitcher, J.; Smythe, C.; Cohen, P. Glycogenin is the priming glucosyltransferase required for the initiation of glycogen biogenesis in rabbit skeletal muscle (1988), Eur. J. Biochem., 176, 391-395.
[Leloir 1962] Leloir, L.F.; Cardini, C.E. UDPG-glycogen transglucosylase (1962), The Enzymes, 2nd Ed. (Boyer, P. D. , Lardy, H. , Myrbäck, K. , eds. ), 6, 317-326.
[Westphal 1992] Westphal, S.A.; Nuttall, F.Q. Comparative characterization of human and rat liver glycogen synthase (1992), Arch. Biochem. Biophys., 292, 479-486.
[Sangan 1991] Sangan, P.; Gunasekaran, M. Purification and properties of glycogen synthase from Phymatotrichum omnivorum (1991), Mycologia, 83, 669-673.
[Peng 1990] Peng, Z.Y.; Trumbly, R.J.; Reimann, E.M. Purification and characterization of glycogen synthase from a glycogen-deficient strain of Saccharomyces cerevisiae (1990), J. Biol. Chem., 265, 13871-13877.
[Hannigan 1985] Hannigan, L.L.; Donahue, M.J.; Masaracchia, R.A. Comparative purification and characterization of invertebrate muscle glycogen synthase from the porcine parasite Ascaris suum (1985), J. Biol. Chem., 260, 16099-16105.
[Dickey-Dunkirk 1985] Dickey-Dunkirk, S.; Killilea, S.D. Purification of bovine heart glycogen synthase (1985), Anal. Biochem., 146, 199-205.
[Camici 1984] Camici, M.; DePaoli-Roach, A.A.; Roach, P.J. Rabbit liver glycogen synthase. Purification and comparison of the properties of glucose-6-P-dependent and glucose-6-P-independent forms of the enzyme (1984), J. Biol. Chem., 259, 3429-3434.
[Mitchell 1981] Mitchell, J.W.; Thomas, J.A. Phosphorylation of bovine heart glycogen synthase by two protein kinases. Kinetic properties of phosphorylated forms of the enzyme (1981), J. Biol. Chem., 256, 6160-6169.
[Brown 1986] Brown, D.F.; Hegazy, M.; Reimann, E.M. Kinetic properties of glycogen synthase from skeletal muscle after phosphorylation by glycogen synthase kinase 4 (1986), Biochem. Biophys. Res. Commun., 134, 1129-1135.
[Schwartz 1982] Schwartz, C.F.W.; Carter, C.E. Properties of glycogen synthase and phosphorylase from Biomphalaria glabrata (mollusca) (1982), J. Parasitol., 68, 228-235.
[Schlender 1982] Schlender, K.K.; Doster, C.M. Purification and some regulatory properties of glycogen synthase I from rabbit renal medulla (1982), Comp. Biochem. Physiol. B, 71, 423-430.
[Mied 1979] Mied, P.A.; Bueding, E. Glycogen synthase Hymenolepis diminuta. I. Allosteric activation and inhibition (1979), J. Parasitol., 65, 14-24.
[Cook 1978] Cook, P.A.; Gabbot, P.A. Glycogen synthetase in the sea mussel Mytilus edulis L. I. Purification, interconversion and kinetic properties of the I and D forms (1978), Comp. Biochem. Physiol. B, 60, 419-421.
[Plesner 1976] Plesner, L.; Plesner, I.; Esmann, V. Purification and steady state kinetic mechanism of glycogen synthase-D from human polymorpho-nuclear leukocytes (1976), Mol. Cell. Biochem., 12, 45-61.
[Solling 1979] Solling, H. Studies on the allosteric properties of glycogen synthase I (1979), Eur. J. Biochem., 94, 231-242.
[Itarte 1978] Itarte, E.; Castineiras, M.J.; Guinovart, J.J.; Prerz, M.R. Interconversion and characterization of D and I forms of glycogen synthase from frog muscle (1978), Biochim. Biophys. Acta, 524, 305-315.
[Takahara 1978] Takahara, H.; Matsuda, K. Biosynthesis of glycogen in Neurospora crassa. Purification and properties of the UDPglucose:glycogen 4-alpha-glucosyltransferase (1978), Biochim. Biophys. Acta, 522, 363-374.
[Solling 1977] Solling, H.; Esmann, V. Purification and properties of glycogen synthase I from human leukocytes (1977), Eur. J. Biochem., 81, 119-128.
[Saunders 1977] Saunders, D.A.; Wright, B.E. Characterization of glucose-6-phosphate-dependent glycogen synthase from Dictyostelium discoideum (1977), J. Gen. Microbiol., 100, 89-97.
[Killilea 1976] Killilea, S.D.; Whelan, W.J. Purification and properties of rabbit-liver glycogen synthase (1976), Biochemistry, 15, 1349-1356.
[Huang 1976] Huang, K.P.; Robinson, J.C. Purification and properties of the glucose-6-phosphate-dependent form of human placental glycogen synthase (1976), Arch. Biochem. Biophys., 175, 583-589.
[Nakai 1975] Nakai, C.; Thomas, J.A. Effects of magnesium on the kinetic properties of bovine heart glycogen synthase D (1975), J. Biol. Chem., 250, 4081-4086.
[Passonneau 1975] Passonneau, J.V.; Schwartz, J.P.; Rottenberg, D.A. The partial purification and properties of pig brain glycogen synthase (1975), J. Biol. Chem., 250, 2287-2292.
[Huang 1974] Huang, K.P.; Cabib, E. Yeast glycogen synthetase in the glucose 6-phosphate-dependent form. I. Purification and properties (1974), J. Biol. Chem., 249, 3851-3857.
[McVerry 1974] McVerry, P.H.; Kim, K.H. Purification and kinetic mechanism of rat liver glycogen synthase (1974), Biochemistry, 13, 3505-3511.
[Thomas 1973] Thomas, J.A.; Larner, J. Purification and properties of glycogen synthase I from bovine heart: two kinetic forms (1973), Biochim. Biophys. Acta, 293, 62-72.
[Schlender 1973] Schlender, K.K.; Larner, J. Purification and properties of glycogen synthase I from skeletal muscle: two kinetic forms (1973), Biochim. Biophys. Acta, 293, 73-83.
[Moses 1972] Moses, S.W.; Bashan, N.; Gutman, A. Properties of glycogen synthetase in erythrocytes (1972), Eur. J. Biochem., 30, 205-210.
[Lin 1972] Lin, D.C.; Segal, H.L.; Massaro, E.J. Purification and properties of glycogen synthetase from trout liver (1972), Biochemistry, 11, 4466-4471.
[Baez 2003] Baez, M.; Preller, A.; Ureta, T. Frog oocyte glycogen synthase: enzyme regulation under in vitro and in vivo conditions (2003), Arch. Biochem. Biophys., 413, 9-16.
[Crook 1995] Crook, E.D.; Zhou, J.; Daniels, M.; Neidigh, J.L.; McClain, D.A. Regulation of glycogen synthase by glucose, glucosamine, and glutamine:fructose-6-phosphate amidotransferase (1995), Diabetes, 44, 314-320.
[Jensen 2000] Jensen, T.C.; Crosson, S.M.; Kartha, P.M.; Brady, M.J. Specific desensitization of glycogen synthase activation by insulin in 3T3-L1 adipocytes. Connection between enzymatic activation and subcellular localization (2000), J. Biol. Chem., 275, 40148-40154.
[Jiao 1999] Jiao, Y.; Shashkina, E.; Shashkin, P.; Hansson, A.; Katz, A. Manganese sulfate-dependent glycosylation of endogenous glycoproteins in human skeletal muscle is catalyzed by a nonglucose 6-P-dependent glycogen synthase and not glycogenin (1999), Biochim. Biophys. Acta, 1427, 1-12.
[Lavoie 1999] Lavoie, L.; Band, C.J.; Kong, M.; Bergeron, J.J.; Posner, B.I. Regulation of glycogen synthase in rat hepatocytes. Evidence for multiple signaling pathways (1999), J. Biol. Chem., 274, 28279-28285.
[Nuttall 1993] Nuttall, F.Q.; Gannon, M.C. Allosteric regulation of glycogen synthase in liver. A physiological dilemma (1993), J. Biol. Chem., 268, 13286-13290.
[Ortmeyer 1997] Ortmeyer, H.K.; Bodkin, N.L.; Hansen, B.C. Insulin regulates liver glycogen synthase and glycogen phosphorylase activity reciprocally in rhesus monkeys (1997), Am. J. Physiol., 272, E133-138.
[Park 2000] Park, K.S.; Ciaraldi, T.P.; Carter, L.; Mudaliar, S.; Nikoulina, S.E.; Webster, N.J.G.; Henry, R.R. Induction of insulin resistance in human skeletal muscle cells by downregulation of glycogen synthase protein expression (2000), Metab. Clin. Exp., 49, 962-968.
[Parker 2003] Parker, G.J.; Lund, K.C.; Taylor, R.P.; McClain, D.A. Insulin resistance of glycogen synthase mediated by o-linked N-acetylglucosamine (2003), J. Biol. Chem., 278, 10022-10027.
[Pugazhenthi 1995] Pugazhenthi, S.; Khandelwal, R.L. Regulation of glycogen synthase activation in isolated hepatocytes (1995), Mol. Cell. Biochem., 149-150, 95-101.
[Williamson 1996] Williamson, B.D.; Favis, R.; Brickey, D.A.; Rutherford, C.L. Isolation and characterization of glycogen synthase in Dictyostelium discoideum (1996), Dev. Genet., 19, 350-364.
[Haverstick 1980] Haverstick, D.M.; Gold, A.H. Comparative catalytic properties of liver glycogen synthases from adult and newborn rats (1980), J. Biol. Chem., 255, 1351-1357.
[Han 2004] Han, S.I.; Studer, E.; Gupta, S.; Fang, Y.; Qiao, L.; Li, W.; Grant, S.; Hylemon, P.B.; Dent, P. Bile acids enhance the activity of the insulin receptor and glycogen synthase in primary rodent hepatocytes (2004), Hepatology, 39, 456-463.
[Zea 2003] Zea, C.J.; MacDonell, S.W.; Pohl, N.L. Discovery of the archaeal chemical link between glycogen (starch) synthase families using a new mass spectrometry assay (2003), J. Am. Chem. Soc., 125, 13666-13667.
[Sacchetto 2007] Sacchetto, R.; Bovo, E.; Salviati, L.; Damiani, E.; Margreth, A. Glycogen synthase binds to sarcoplasmic reticulum and is phosphorylated by CaMKII in fast-twitch skeletal muscle (2007), Arch. Biochem. Biophys., 459, 115-121.
[Zea 2005] Zea, C.J.; Pohl, N.L. Unusual sugar nucleotide recognition elements of mesophilic vs. thermophilic glycogen synthases (2005), Biopolymers, 79, 106-113.
[Horcajada 2006] Horcajada, C.; Guinovart, J.J.; Fita, I.; Ferrer, J.C. Crystal structure of an archaeal glycogen synthase: insights into oligomerization and substrate binding of eukaryotic glycogen synthases (2006), J. Biol. Chem., 281, 2923-2931.
[Fang 2007] Fang, Y.; Studer, E.; Mitchell, C.; Grant, S.; Pandak, W.M.; Hylemon, P.B.; Dent, P. Conjugated bile acids regulate hepatocyte glycogen synthase activity in vitro and in vivo via Galphai signaling (2007), Mol. Pharmacol., 71, 1122-1128.
[Wu 2007] Wu, Y.; Wang, H.; Brautigan, D.L.; Liu, Z. Activation of glycogen synthase in myocardium induced by intermittent hypoxia is much lower in fasted than in fed rats (2007), Am. J. Physiol., 292, E469-E475.
[Coderre 2007] Coderre, L.; Vallega, G.A.; Pilch, P.F.; Chipkin, S.R. Regulation of glycogen concentration and glycogen synthase activity in skeletal muscle of insulin-resistant rats (2007), Arch. Biochem. Biophys., 464, 144-150.
[Kadotani 2007] Kadotani, A.; Fujimura, M.; Nakamura, T.; Ohyama, S.; Harada, N.; Maruki, H.; Tamai, Y.; Kanatani, A.; Eiki, J.; Nagata, Y. Metabolic impact of overexpression of liver glycogen synthase with serine-to-alanine substitutions in rat primary hepatocytes (2007), Arch. Biochem. Biophys., 466, 283-289.
[Wilson 2007] Wilson, C.A.; Preller, A.; Valenzuela, M.A.; Ureta, T. Measurement of glycogen synthase activity in crude extracts by CE (2007), Electrophoresis, 28, 2888-2892.
[Plancke 2008] Plancke, C.; Colleoni, C.; Deschamps, P.; Dauvillee, D.; Nakamura, Y.; Haebel, S.; Ritte, G.; Steup, M.; Buleon, A.; Putaux, J.L.; Dupeyre, D.; dHulst, C.; Ral, J.P.; Loeffelhardt, W.; Ball, S.G. Pathway of cytosolic starch synthesis in the model glaucophyte Cyanophora paradoxa (2008), Eukaryot. Cell, 7, 247-257.
[Varma 2008a] Varma, S.; Shrivastav, A.; Changela, S.; Khandelwal, R.L. Long-term effects of rapamycin treatment on insulin mediated phosphorylation of Akt/PKB and glycogen synthase activity (2008), Exp. Cell Res., 314, 1281-1291.
[Kuznetsova 2009] Kuznetsova, L.; Chistyakova, O. The regulation of glucose-6-phosphate dehydrogenase and glycogen synthase activities by peptides of insulin superfamily in myometrium of pregnant women and its impairments in different types of diabetes mellitus (2009), Biochemistry, 3, 311-316.
[Deschamps 2008] Deschamps, P.; Guillebeault, D.; Devassine, J.; Dauvillee, D.; Haebel, S.; Steup, M.; Buleon, A.; Putaux, J.L.; Slomianny, M.C.; Colleoni, C.; Devin, A.; Plancke, C.; Tomavo, S.; Derelle, E.; Moreau, H.; Ball, S. The heterotrophic dinoflagellate Crypthecodinium cohnii defines a model genetic system to investigate cytoplasmic starch synthesis (2008), Eukaryot. Cell, 7, 872-880.
[Diaz 2012] Diaz, A.; Diaz-Lobo, M.; Grados, E.; Guinovart, J.J.; Fita, I.; Ferrer, J.C. Lyase activity of glycogen synthase: is an elimination/addition mechanism a possible reaction pathway for retaining glycosyltransferases? (2012), IUBMB Life, 64, 649-658.
[Baskaran 2010] Baskaran, S.; Roach, P.J.; DePaoli-Roach, A.A.; Hurley, T.D. Structural basis for glucose-6-phosphate activation of glycogen synthase (2010), Proc. Natl. Acad. Sci. USA, 107, 17563-17568.
[Contreras 2016] Contreras, C.J.; Segvich, D.M.; Mahalingan, K.; Chikwana, V.M.; Kirley, T.L.; Hurley, T.D.; DePaoli-Roach, A.A.; Roach, P.J. Incorporation of phosphate into glycogen by glycogen synthase (2016), Arch. Biochem. Biophys., 597, 21-29 .
[Wilson 2017] Wilson, W.A.; Pradhan, P.; Madhan, N.; Gist, G.C.; Brittingham, A. Glycogen synthase from the parabasalian parasite Trichomonas vaginalis An unusual member of the starch/glycogen synthase family (2017), Biochimie, 138, 90-101 .
[Li 2017] Li, R.; Zhu, L.N.; Ren, L.Q.; Weng, J.Y.; Sun, J.S. Molecular cloning and characterization of glycogen synthase in Eriocheir sinensis (2017), Comp. Biochem. Physiol. B, 214, 47-56 .
[Nielsen 2018] Nielsen, M.M.; Ruzanski, C.; Krucewicz, K.; Striebeck, A.; Cenci, U.; Ball, S.G.; Palcic, M.M.; Cuesta-Seijo, J.A. Crystal structures of the catalytic domain of Arabidopsis thaliana starch synthase IV, of granule bound starch synthase from CLg1 and of granule bound starch synthase I of Cyanophora paradoxa illustrate substrate recognition in starch synthases (2018), Front. Plant Sci., 9, 1138 .